SMU640c regulon
Streptococcus mutans UA159, RegPrecise 3

Regulator family: GntR/MocR
Regulator locus tag: SMU.640c
Regulog: SMU640c - Streptococcaceae
Regulator type: Transcription factor
Size: 2 genes in 2 operons
Method: comparative genomics reconstruction; positions are relative to the first gene's start codon

Regulated operons:
- SMU.641. Site: AAATTGTCT-(3)-CTACAATTT at -114 (score 8.4). Genes: SMU.641: quinone oxidoreductase.
- SMU640c. Site: AAATTGTAG-(3)-AGACAATTT at -34 (score 8.4). Genes: SMU640c (SMU.640c): Transcriptional regulator, GntR family domain / Aspartate aminotransferase (EC 2.6.1.1).
